9alpha,11alpha-methylene thromboxane A2 (cpd37863) in ModelSEED biochemistry

formula C21H33O4, charge -1; SMILES CCCCC[C@H](O)/C=C/[C@H]1O[C@H]2C[C@H](C2)[C@@H]1C/C=C\CCCC(=O)[O-]; InChIKey VQUUFWNZZIMDBR-SXNJQZKASA-M

Synonyms: (5Z)-7-{(1R,3R,4S,5R)-3-[(1E,3S)-3-hydroxyoct-1-en-1-yl]-2-oxabicyclo[3.1.1]heptan-4-yl}hept-5-enoate; 9alpha,11alpha-methylene TXA2(1-); carbocyclic TXA2(1-)

ChEBI 138322

Consumed in:
- O2 + 9alpha,11alpha-methylene thromboxane A2 + reduced [NADPH--hemoprotein reductase] <=> H2O + H+ + 19-hydroxy-9alpha,11alpha-methylene thromboxane A2 + oxidized [NADPH--hemoprotein reductase] (rxn53757)
- O2 + 9alpha,11alpha-methylene thromboxane A2 + reduced [NADPH--hemoprotein reductase] <=> H2O + H+ + 18-hydroxy-9alpha,11alpha-methylene thromboxane A2 + oxidized [NADPH--hemoprotein reductase] (rxn53758)